A drug

[Properties]
Formula: C30H42N4O8
Exact mass: 586.3003
Mol weight: 586.68

[Efficacy]
Immunomodulator, Proteasome inhibitor

[Targets]
PSMB9
PSMB8

[Pathways of the targets]
Proteasome (hsa03050)

Name of this drug: Zetomipzomib (USAN/INN)
KEGG drug D12512

[Classification]
Target-based classification of drugs > Peptidases and inhibitors > Threonine peptidases > Proteasome family > PSMB8
Target-based classification of drugs > Peptidases and inhibitors > Threonine peptidases > Proteasome family > PSMB9

[Comment]
Treatment of autoimmune diseases and inflammatory disorders
Chemical structure group: DG03252

[Cross-references]
CAS: 1629677-75-3
PubChem: 497620925
